The Glutamate-gated Ion Channel (GIC) Family of Neurotransmitter Receptors (TC 1.A.10)

Transporter Classification Database family. Class 1: Channels/Pores; subclass 1.A: α-Type Channels. Superfamily: VIC Superfamily.

Members of the GIC family are homo or heterotetrameric complexes in which each of the 4 subunits is of 800-1000 amino acyl residues in length (Mayer, 2006) (see Simeone et al. 2004 for a review). They have a modular architecture with four domains: the intracellular C-terminal domain (CTD) that is involved in synaptic targeting, the transmembrane domain (TMD) that forms the ion channel, the membrane-proximal ligand-binding domain (LBD) that binds agonists such as L-glutamate, and the distal N-terminal domain (NTD). The extracellular portion, comprised of the LBD and NTD, is loosely arranged, mediating complex allosteric regulation (Krieger et al. 2015). The structures of these receptor-channels have been reviewed with emphasis on their function and pharmacology (Regan et al. 2015). A 'hydrophobic box' in both AMPA and NMDA receptors plays a role in channel desensitization (Alsaloum et al. 2016). Activation and desensitization of ionotropic glutamate receptors by selectively triggering pre-existing motions have been proposed (Krieger et al. 2019). At least some members of this family (e.g., 1.A.10.1.10) and at least some of the metabolomic G-protein receptors (e.g., TC# 9.A.14.15.3) share an ANF receptor family, ligand binding region/domain (M. Saier, unpublished observation). TrpM4 interacts directly with glutamate N-methyl-D-aspartate receptor channels (NMDARs) to promote excitotoxicity. Small-molecule interface inhibitors prevent NMDAR-TRPM4 physical coupling and eliminate excitotoxicity and are therefore neuroprotectants (Yan et al. 2020). NMDA receptors require multiple pre-opening gating steps for efficient synaptic activity (Amin et al. 2020). Functional interactions of ubiquitin ligase RNF167 with UBE2D1 and UBE2N promotes ubiquitination of AMPA receptors (Ghilarducci et al. 2021). AMPA receptor interacting proteins have been reviewed, particularly from the standpoints of biogenesis and synaptic plasticity (Matthews et al. 2021). They are the major type of synaptic excitatory ionotropic receptor in the brain (van der Spek et al. 2022). Ionotropic glutamate receptors (iGluRs) are pivotal in mediating excitatory neurosignals within the central nervous system, and are instrumental in environmental stress responses. The functional diversity of GluRs in the Pacific oyster (Crassostrea gigas) by systematic studies has been studied (Zhang et al., 2023; PubMed 37965105). γ-Aminobutyric acid (GABA) acts on a glutamate receptor, evoking synaptic plasticity (Coombs and Farrant 2023). Dexamethasone (DEX) pretreatment can affect processes associated with glutamatergic signaling and nervous system development, possibly involved in the recovery of memory impairment induced by LPS (Shishkina et al. 2023).

AMPA and NMDA receptors depolarize postsynaptic neurons when activated by L-glutamate. Changes in the distribution and activity of these receptors underlie learning and memory, but excessive change is associated with an array of neurological disorders, including cognitive impairment, developmental delay, and epilepsy (Wilding and Huettner 2020). All ionotropic glutamate receptors (iGluRs) exhibit similar tetrameric architecture, transmembrane topology, and basic framework for activation; conformational changes induced by extracellular agonist binding deform and splay open the inner helix bundle crossing that occludes ion flux through the channel. NMDA receptors require agonist binding to all four subunits, whereas AMPA and closely related kainate receptors can open with less than complete occupancy. The pore domains in glutamate-gated ion channels have structures, drug binding properties and similarities with potassium channels (Tikhonov and Zhorov 2020). Conformational spread and dynamics in allostery of NMDA receptors have been studied (Durham et al. 2020). Two types of Glutamate-like receptor (GLR) channels function in plants such as A. thaliana: NMDA-like and AMPA-like. These channels are involved in seedling growth and development, at least partially through modulation of calcium signaling, but they are unlikely to play a major role in photomorphogenesis (Krzeszowiec et al. 2023). Plasma membrane hyperpolarization in Chara australis algal cells drives transmembrane ion fluxes and modifies the ionic composition of the cytoplasm, which indirectly (via envelope transporters) affects the pH of the chloroplast stroma and chlorophyll fluorescence (Bulychev et al. 2023).

Structures of alpha-amino-3-hydroxy-5-methyl-4-isoxazole propionate (AMPA) and N-methyl-D-aspartate (NMDA) receptors permit a comparative analysis of whole-receptor dynamics (Dutta et al. 2015). AMPA-Rs purified from the brain are tightly associated with members of the stargazin/TARP (transmembrane AMPA receptor regulatory protein) family (Nakagawa et al. 2006). In the hetero-tetrameric AMPA-R without associated stargazin/TARP proteins, the density representing the transmembrane region is substantially smaller (Nakagawa et al. 2006). Functional tetra-heteromeric NMDA receptor contains two obligatory GluN1 subunits and two identical or different non-GluN1 subunits that evolved from six different genes including four GluN2 (A-D) and two GluN3 (A-B) subunits. Homomeric receptors are dimers of dimers (Tichelaar et al. 2004). Since NMDA receptors confer varied physiological properties and spatiotemporal distributions in the brain, pharmacological agents that target NMDA receptors with GluN2 subunits have potential for therapeutic applications. The GluN1/2A ligand binding domain (LBD) interface interactions play a key role in determining channel function, and subtle changes in LBD interactions can be readily translated to the downstream extracellular vestibule of channel pore to adopt a conformation that may affect memantine, Zn2+ and Mg2+ binding (Vit et al. 2023). Brünger et al. 2023 found an association between the identified properties and both clinical phenotypes and functional in vitro assays for voltage-gated sodium channels (SCN1A, SCN2A, SCN8A) and N-methyl-D-aspartate receptor (GRIN1, GRIN2A, GRIN2B) encoding genes.

Despite substantial differences in the packing of their two-domain extracellular regions, the two iGluRs share similar dynamics, elucidated by elastic network models. Motions accessible to either structure enable conformational interconversion, such as compression of the AMPA receptor toward the more tightly packed NMDA receptor conformation, which has been linked to allosteric regulation. Pivoting motions coupled to concerted rotations of the transmembrane ion channel are prominent between dimers of distal N-terminal domains in the loosely packed AMPA receptor (Dutta et al. 2015). The molecular mechanisms behind the transition of the NMDA receptor from the state where the TMSs and the ion channel are in the open configuration to the relaxed unliganded state where the channel is closed have been described (Černý et al. 2019). The role of the 'clamshell' motion of the ligand binding domain (LBD) lobes in the structural transition is supplemented by the observed structural similarity at the level of protein domains during the structural transition, combined with the overall large rearrangement necessary for the opening and closing of the receptor. The activated and open states of the receptor are structurally similar to the liganded crystal structure, while in the unliganded receptor, the extracellular domains perform rearrangements leading to a clockwise rotation of up to 45 degrees around the longitudinal axis of the receptor, which closes the ion channel. The ligand-induced rotation of extracellular domains transferred by LBD-TMS linkers to the membrane-anchored ion channel is responsible for the opening and closing of the transmembrane ion channel (Černý et al. 2019).

Each subunit may span the membrane three times with the N-termini (the glutamate-binding domains) localized extracellularly and the C-termini localized cytoplasmically (Gouaux, 2004). The extracellular amino terminal domain, S1, and the loop domain between TMSs 2 and 3, bind the neurotransmitter (Gouaux, 2004). Between TMSs 1 and 2 is a P-loop which participates in channel formation and ion selectivity. Transmembrane AMPA receptor regulatory proteins and cornichons allosterically regulate AMPA receptor antagonists and potentiators (Schober et al., 2011; Coombs et al., 2012; Kato et al., 2010). The 3-d structure of a hetrotetrameric NMDA receptor/ion channel, GluN12GluN22, has been solved to 4 Å resolution (Karakas and Furukawa 2014). It is a symmetrical dimer of heterodimers. Channelopathies associate with abnormal gating pore mechanisms in GIC channels have been reviewed (Moreau et al. 2015). Mutations affecting structural equilibrium between cleft-locked and cleft-partially-open conformations have been described (Sakakura et al. 2019). The substitution-induced population shift in this equilibrium may be related to slower desensitization observed for these variants. Structural bioinformatics studies of glutamate transporters and their AlphaFold2 predicted water-soluble QTY variants as well as the natural mutations of L->Q, I->T, F->Y and Q->L, T->I and Y->F have been reviewed (Karagöl et al. 2024).

The extracellular domains of iGluRs are loosely packed assemblies with two clearly distinct layers, each of which has both local and global 2-fold axes of symmetry (Mayer, 2011). By contrast, the GluR transmembrane segments have 4-fold symmetry and share a conserved pore loop architecture found in tetrameric voltage-gated ion channels. The striking layered architecture of iGluRs revealed by the 3.6 Å resolution structure of an AMPA receptor homotetramer likely arose from gene fusion events that occurred early in evolution. Although this modular design has greatly facilitated biophysical and structural studies on individual GluR domains, and suggested conserved mechanisms for iGluR gating, recent work is beginning to reveal unanticipated diversity in the structure, allosteric regulation, and assembly of iGluR subtypes (Mayer, 2011). Decanoic acid acts through AMPA receptors against ischemia reperfusion injury in rats. Anti-inflammatory, antioxidant, neuroprotective, and anti-apoptotic properties may be responsible for the beneficial effects of decanoic acid (Sharma et al. 2023).

The Mammalian ionotropic glutamate receptors (18 proteins) regulate a broad spectrum of processes in the brain, spinal cord, retina, and peripheral nervous system. They play important roles in numerous neurological diseases. They have multiple semiautonomous extracellular domains linked to a pore-forming element with striking resemblance to an inverted potassium channel. Traynelis et al. (2010) discussed glutamate receptor nomenclature, structure, assembly, accessory subunits, interacting proteins, gene expression and translation, post-translational modifications, agonist and antagonist pharmacology, allosteric modulation, mechanisms of gating and permeation, roles in normal physiological function, and the potential therapeutic use of pharmacological agents acting at glutamate receptors. Serving as a quasi-instantaneous, global readout of density and mechanical pressure, the membrane potential is integrated with signal transduction networks by affecting the conformation and clustering of proteins in the membrane, as well as the transmembrane flux of key signaling ions (Mukherjee et al. 2023). Ursolic acid inhibits glutamate release from cortical synaptosomes by decreasing P/Q-type Ca2+ channel activity and subsequently suppressing CaMKII; it exerts a preventive effect against glutamate neurotoxicity by controlling glutamate levels (Lin et al. 2024).

The subunits of GIC family channel proteins fall into six subfamilies: α, β, γ, δ, ε and ζ. Two regions in the N-terminal domain of glutamate receptor 3 form the subunit oligomerization interface that controls subtype-specific receptor assembly (Ayalon et al., 2005). The canonical conformational states occupied by most ligand-gated ion channels, and many cell-surface receptors, are the resting, activated, and desensitized states. The AMPA-sensitive GluR2 receptor undergoes conformational rearrangements of the agonist binding cores that occur upon desensitization. Desensitization involves the rupture of an extensive interface between domain 1 of 2-fold related glutamate-binding core subunits, compensating for the ca. 21 degrees of domain closure induced by glutamate binding. The rupture of the domain 1 interface allows the ion channel to close and thereby provides a simple explanation to the long-standing question of how agonist binding is decoupled from ion channel gating upon receptor desensitization (Armstrong et al., 2006). Auxiliary subunits have been described (Yan and Tomita, 2012).

The GIC channels are divided into three types: (1) α-amino-3-hydroxy-5-methyl-4-isoxazole propionate (AMPA)-, (2) kainate- and (3) N-methyl-D-aspartate (NMDA)-selective glutamate receptors. Subunits of the AMPA and kainate classes exhibit 35-40% identity with each other while subunits of the NMDA receptors exhibit 22-24% identity with the former subunits. They possess large N-terminal, extracellular glutamate-binding domains that are homologous to the periplasmic glutamine and glutamate receptors (TC #3.A.1.3.2 and TC #3.A.1.3.4, respectively) of ABC-type uptake permeases (TC #3.A.1) of Gram-negative bacteria. All functionally characterized members of the GIC family are from animals. The different channel (receptor) types exhibit distinct ion selectivities and conductance properties. The NMDA-selective large conductance channels are highly permeable to monovalent cations and Ca2+. The AMPA- and kainate-selective ion channels are permeable primarily to monovalent cations with only low permeability to Ca2+.

A prokaryotic K+-selective glutamate receptor that binds glutamate and forms K+-selective ion channels has been characterized (Chen et al., 1999). It shows sequence similarity to both glutamate receptors of eukaryotes and to K+ channels of the VIC family (TC #1.A.1). It exhibits 397 amino acyl residues, a signal peptide, and three TMSs flanked by two regions of about 140 residues. It showed highest sequence similarity to the rat δ1 GluR followed by a putative GluR from Arabidopsis thaliana. As a result of these observations, it has been proposed that glutamate receptors of eukaryotes arose from a primordial prokaryotic protein (Chen et al., 1999).

High-resolution structures of the ligand binding core of GluR0, a glutamate receptor ion channel from Synechocystis PCC 6803, have been solved by X-ray diffraction (Mayer et al., 2001). The GluR0 structures reveal homology with bacterial periplasmic binding proteins and the rat GluR2 AMPA subtype neurotransmitter receptor. The ligand binding site is formed by a cleft between two globular alpha/beta domains. L-Glutamate binds in an extended conformation, similar to that observed for glutamine binding protein (GlnBP). However, the L-glutamate γ-carboxyl group interacts exclusively with Asn51 in domain 1, different from the interactions of ligand with domain 2 residues observed for GluR2 and GlnBP. To address how neutral amino acids activate GluR0 gating, Mayer et al. (2001) solved the structure of the binding site complex with L-serine. This revealed solvent molecules acting as surrogate ligand atoms, such that the serine OH group makes solvent-mediated hydrogen bonds with Asn51. The structure of a ligand-free, closed-cleft conformation revealed an extensive hydrogen bond network mediated by solvent molecules. Equilibrium centrifugation analysis revealed dimerization of the GluR0 ligand binding core with a dissociation constant of 0.8 microM. In the crystal, a symmetrical dimer involving residues in domain 1 occurs along a crystallographic 2-fold axis and suggests that tetrameric glutamate receptor ion channels are assembled from dimers of dimers. They propose that ligand-induced conformational changes cause the ion channel to open as a result of an increase in domain 2 separation relative to the dimer interface.

Ionotropic glutamate receptor (GluR) ion channels share structural similarity, albeit an inverted membrane topology, with P-loop channels. Like P-loop channels, prokaryotic GluR subunits (e.g. GluR0 of Synechocystis (TC# 1.A.10.2.1)) have two transmembrane channel-forming segments. In contrast, eukaryotic GluRs have an additional transmembrane segment (M4), located C-terminal to the ion channel core. Although topologically similar to GluR0, mammalian AMPA receptor (GluA1) subunits lacking the M4 segment do not display surface expression. In the AMPA receptor structure, a face in M4 forms intersubunit contacts with the transmembrane helices of the ion channel core (M1 and M3) from another subunit within the homotetramer. Thus, a highly specific interaction of the M4 segment with an adjacent subunit is required for surface expression of AMPA receptors (Salussolia et al., 2011).

The ionotropic glutamate receptors (iGluRs) are comprised of α-amino-3-hydroxy-5-methyl-4-isoxazole propionic acid (AMPA), N-methyl-d-aspartate receptor, kainate, and delta subtypes and are pivotal in neuronal plasticity. Structural studies on AMPA receptors revealed intricate conformational changes during activation and desensitization, elucidating the steps from agonist binding to channel opening and desensitization. Additionally, interactions with auxiliary subunits, including transmembrane AMPA-receptor regulatory proteins, germ-cell-specific gene 1-like protein, and cornichon homologs, intricately modulate AMPA receptors. Gonzalez and Jayaraman 2024 discussed the high-resolution structures of these complexes that unveil stoichiometry, subunit positioning, and differences in specific side-chain interactions that influence these functional modulations.

AMPA receptors are homo or heterooligomers of four subunits, GluRA-D (also called GluR1-4). The GluRB subunit of the AMPA receptor, responsible for fast excitatory signaling in the brain and ion selectivity, has been purified in milligram quantities as a homotetramer. It exhibits the expected pharmacological properties. Based on molecular mass and electron microscopic studies, the channel appears to be a dimer of dimers (Safferling et al., 2001). The molecular dimensions are about 11 x 14 x 17 nm, and solvent accessible regions that may form the channel can be seen. AMPA channels are regluated by transmembrane AMPA receptor regulatory proteins (TARPs) which exert their effects principally on the channel opening reaction. A thermodynamic argument suggests that because TARPs promote channel opening, receptor activation promotes AMPAR-TARP complexes into a superactive state with high open probability (Carbone and Plested 2016).

Ligand (neurotransmitter) binding opens the transmembrane pore, but after activation, desensitization results, in which the ligand remains bound, but the ion channel is closed. Using the GluR2 AMPA-sensitive glutamate receptor, Sun et al. (2002) showed (1) that the ligand-binding cores form the dimer interfaces, (2) that stabilization of the intradimer interface reduces desensitization, (3) that destabilization of the intradimer interface enhances desensitization, and (4) receptor activation involves conformational changes within each subunit that result in an increase in the separation of portions of the receptor that are linked to the channel. These results indicate how ligand binding is coupled to channel activation (gating), suggest modes of dimer-dimer interaction in the formation of the tetramer, and show that desensitization results from rearrangement of the dimer interface which disengages the agonist-induced conformational change in the ligand-binding core from the ion channel gate (Sun et al., 2002).

NMDA receptors are always heterotetrameric cation channels that transport Ca2+ with subunits NR1, NR2 and NR3 in an (NR1)2 (NR2)2 or (NR1)2 (NR2)(NR3) arrangement (Furukawa et al., 2005). Glycine binds to NR1, and glutamate binds to NR2 and/or NR3, and simultaneous binding of both agonists as well as relief of Mg2+ blockage by membrane depolarization is required for channel opening. There are four types of auxillary subunits for iGluRs. They are calledTARPs, cornichons, neuropilins and tolloid-like proteins (NETO). They and their descriptions can be found in TC families 8.A.16 and 8.A.47. A new series of conjugates of aminoadamantane and gamma-carboline, which are basic scaffolds of the known neuroactive agents, memantine and dimebon (Latrepirdine), was synthesized and characterized. These compounds have the ability to bind to the ifenprodil-binding site of the NMDA receptor and to occupy the peripheral anionic site of acetylcholinesterase (AChE), which indicates that these compounds can act as blockers of AChE-induced beta-amyloid aggregation (Bachurin et al. 2021).

Crystal structures of the ligand binding core of NR2A with glutamate and of the NR1-NR2A heterodimer with glycine and glutamate bound. The details of subunit:subunit interaction and of channel opening were reported (Furukawa et al., 2005). As a result, many features including the mechanism of allosteric modulation of channel activity (Jin et al., 2005) and the mechanism of dual agonist action (Olson and Gouaux, 2005) were revealed. The inhibitory ligand binding pocket at the interface of the receptor's transmembrane domain exhibits features also found in the binding pockets of the multidrug-resistance proteins (Narangoda et al. 2019). The inhibitors bind to such promiscuous pockets by forming multiple weak contacts, while the large, flexible pocket undergoes adjustments to accommodate structurally different ligands in different orientations (Narangoda et al. 2019).

Glutamate receptor ligand binding domain dimer assembly is modulated allosterically by ions (Chaudhry et al., 2009). The activities of many ligand-gated ion channels and cell surface receptors are modulated by small molecules and ions. For kainate, but not AMPA subtype glutamate receptors, the binding of Na+ and Cl- ions to discrete, electrostatically coupled sites in the extracellular ligand binding domain (LBD), regulates dimer assembly. Dimer assembly then regulates the rate of entry into the desensitized state, which occurs when the dimer interface ruptures and the channel closes. Studies on glutamate receptors have defined the LBD dimer assembly as a key functional unit that controls activation and desensitization. Sodium and chloride ions modulate kainate receptor dimer affinity as much as 50-fold, and removal of either Cl- or Na+ disrupts the dimer (Chaudhry et al., 2009).

Ionotropic glutamate receptors (iGluRs) mediate fast excitatory synaptic transmission in the central nervous system. Upon agonist binding, an iGluR opens to allow the flow of cations and subsequently enters into a desensitized state. Dong and Zhou (2011) reported molecular dynamics simulations of an AMPA-subtype iGluR Channel opening and closing were observed in simulations of the activation and desensitization processes, respectively. The motions of the LBD-TMD linkers along the central axis of the receptor and in the lateral plane contributed cooperatively to channel opening and closing. Transmembrane AMPAR regulatory protein (TARP) gamma-7 (TC#8.A.16.2.5) selectively enhances the synaptic expression of Ca2+-permeable (CP-AMPARs) and suppresses calcium-impermeable (CI-AMPAR) activities (Studniarczyk et al. 2013). Thus, TARPs modulate the pharmacology and gating of AMPA-type glutamate receptors (Soto et al. 2014). TARPs interact with the N-terminal domain of the AMPARs and control channel gating; residues in the receptor and the TARP involved in this interaction have been identified (Cais et al. 2014). Glutamatergic mechanisms related to epilepsy have been reviewed by Dingledine (2012).

Cys loop, glutamate, and P2X receptors are ligand-gated ion channels (LGICs) with 5, 4, and 3 protomers, respectively. Agonists and competitive antagonists apparently induce opposite motions of the binding pocket (Du et al., 2012). Agonists, usually small, induce closure of the binding pocket, leading to opening of the channel pore, whereas antagonists, usually large, induce opening of the binding pocket, thereby stabilizing the closed pore.

AMPA receptors (AMPAR) are the main ligand-gated ion channels responsible for the fast excitatory synaptic transmission in the mammalian brain. A number of proteins that interact with AMPAR are known to be involved in the trafficking and localization of the receptor and/or the regulation of receptor channel properties. Additionally, the presence of up to 34 proteins may interact as high-confidence constituents of the AMPAR. The inner core of the receptor complex may consist of the GluA tetramer and four auxiliary proteins comprising transmembrane AMPA receptor regulatory proteins and/or cornichons. The other AMPAR interactors, present in lower amount, may form the outer shell of the AMPAR with a range in size and variability (Li et al. 2013).

Ionotropic glutamate receptors comprise two conformationally different A/C and B/D subunit pairs. Closed channels exhibit fourfold radial symmetry in the transmembrane domain (TMD) but transition to twofold dimer-of-dimers symmetry for extracellular ligand binding and N-terminal domains. It has been suggested that fourfold pore symmetry persists in the open state (Wilding et al. 2014). Plant GLRs respond to environmental stimuli via Ca2+ signaling, electrical activity, ROS, and hormone signaling networks. Understanding the roles of GLRs in integrating internal and external signaling for plant developmental adaptations to a changing environment will enhance abiotic stress tolerance (Yu et al. 2022).

As noted above, N-Methyl-D-aspartate (NMDA) receptors belong to the family of ionotropic glutamate receptors, which mediate most excitatory synaptic transmission in mammalian brains. Calcium permeation triggered by activation of NMDA receptors is the pivotal event for initiation of neuronal plasticity. Karakas and Furukawa 2014 determined the crystal structure of the intact heterotetrameric GluN1-GluN2B NMDA receptor ion channel at 4 angstroms. The NMDA receptors are arranged as a dimer of GluN1-GluN2B heterodimers with the twofold symmetry axis running through the entire molecule composed of an amino terminal domain (ATD), a ligand-binding domain (LBD), and a transmembrane domain (TMD). The ATD and LBD are much more highly packed in the NMDA receptors than non-NMDA receptors, which may explain why ATD regulates ion channel activity in NMDA receptors but not in non-NMDA receptors (Karakas and Furukawa 2014).

iGluRs include AMPA receptor (AMPAR) and NMDA receptor (NMDAR)subtypes. The iGluR pore domain is structurally and evolutionarily related to an inverted two-transmembrane K+ channel. Peripheral to the pore domain in eukaryotic iGluRs is an additional transmembrane helix, the M4 segment, which interacts with the pore domain of a neighboring subunit. In AMPARs, the integrity of the alignment of a specific face of M4 with the adjacent pore domain is essential for receptor oligomerization. In contrast to AMPARs, NMDARs are obligate heterotetramers composed of two GluN1 and typically two GluN2 subunits. Although the AMPAR M4 contributes minimally to receptor desensitization, the NMDAR M4 segments have robust and subunit-specific effects on desensitization. Thus, the functional roles of the M4 segments in AMPARs and NMDARs are different, and the M4 segments in NMDARsmay provide a transduction pathway for receptor modulation at synapses (Amin et al. 2017).

Pang and Zhou 2017 reported the structural modeling for the open state of an NMDA receptor. Staring from the crystal structure of the closed state, they repacked the pore-lining helices to generate an initial open model. This model was modified to ensure tight packing between subunits and then refined by a molecular dynamics simulation in explicit membrane. They identified Cα-H...O hydrogen bonds between the Cα of a conserved glycine in one transmembrane helix and a carbonyl oxygen of a membrane-parallel helix at the extracellular side of the transmembrane domain as important for stabilizing the open state. This observation may explain why mutations of this glycine are associated with neurological diseases that lead to significant decreases in channel open probability (Pang and Zhou 2017).

AMPA receptors coassemble with transmembrane AMPA receptor regulatory proteins (TARPs), yielding a receptor complex with altered gating kinetics, pharmacology, and pore properties. Chen et al. 2017 elucidated structures of the GluA2-TARP gamma2 complex in the presence of the partial agonist kainate or the full agonist quisqualate together with a positive allosteric modulator or with quisqualate alone. They showed how TARPs sculpt the ligand-binding domain gating ring, enhancing kainate potency and diminishing the ensemble of desensitized states. TARPs encircle the receptor ion channel, stabilizing M2 helices and pore loops, illustrating how TARPs alter receptor pore properties. Structural and computational analyses suggested that the full agonist and modulator complex harbors an ion-permeable channel gate, providing the first view of an activated AMPA receptor (Chen et al. 2017). AMPA receptors co-assemble with auxiliary proteins, such as stargazin, which can markedly alter receptor trafficking and gating. Stargazin acts in part to stabilize or select conformational states that favor activation (Shaikh et al. 2016).

N-methyl-D-aspartate receptors (NMDARs) mediate excitatory synaptic transmission in the central nervous system and underlie the induction of synaptic plasticity; their malfunction is associated with human diseases. Native NMDARs are tetramers composed of two obligatory GluN1 subunits and various combinations of GluN2A-D or, more rarely, GluN3A-B subunits. Each subunit consists of amino-terminal, ligand-binding, transmembrane and carboxyl-terminal domains. The ligand-binding and transmembrane domains are interconnected via linkers. Upon glutamate or glycine binding, these receptors undergo a series of conformational changes, opening the Ca2+-permeable ion channel. Ladislav et al. 2018 reported that different deletions and mutations of residues in the M3-S2 linkers of the GluN1 and GluN2B subunits lead to constitutively open channels. Irrespective of whether alterations were introduced in the GluN1 or the GluN2B subunit, application of glutamate or glycine promoted receptor channel activity; however, responses induced by the GluN1 (Ladislav et al. 2018).

Impaired hippocampal synaptic plasticity contributes to cognitive impairment in Huntington's disease (HD). AMPAR surface diffusion, a key player in synaptic plasticity, is disturbed in various rodent models of HD. Zhang et al. 2018 demonstrated that defects in the brain-derived neurotrophic factor (BDNF)-tyrosine receptor kinase B (TrkB) signaling pathway contribute to the deregulated AMPAR trafficking by reducing the interaction between transmembrane AMPA receptor regulatory proteins (TARPs, TC# 8.A.16.2) and the PDZ-domain scaffold protein PSD95 (TC# 8.A.24.1.3). The disturbed AMPAR surface diffusion is rescued by the antidepressant drug tianeptine via the BDNF signaling pathway. Tianeptine also restores the impaired LTP and hippocampus-dependent memory in different HD mouse models. These findings unravel a mechanism underlying hippocampal synaptic and memory dysfunction in HD, and highlight AMPAR surface diffusion as a promising therapeutic target (Zhang et al. 2018).

Homotetrameric AMPA receptor channels open in a stepwise manner, consistent with independent activation of individual subunits, and they exhibit complex kinetic behavior that manifests as temporal shifts between four different conductance levels. Shi et al. 2019 investigated how two AMPA receptor-selective noncompetitive antagonists disrupt the intrinsic step-like gating patterns of maximally activated homotetrameric GluA3 receptors. Interactions of 2,3-benzodiazepines with residues in the boundary between the extracellular linkers and transmembrane helical domains reorganize the gating behavior of channels. Low concentrations of modulators stabilize open and closed states to different degrees and coordinate the activation of subunits so that channels open directly from closed to higher conductance levels. Using kinetic and structural models, Shi et al. 2019 provided insight into how the altered gating patterns might arise from molecular contacts within the extracellular linker-channel boundary.

Glutamate-gated AMPA receptors mediate the fast component of excitatory signal transduction at chemical synapses throughout all regions of the mammalian brain. AMPA receptors are tetrameric assemblies composed of four subunits, GluA1-GluA4. Zhao et al. 2019 elucidated the structures of 10 distinct native AMPA receptor complexes by single-particle cryo-EM. They found that receptor subunits are arranged nonstochastically, with the GluA2 subunit preferentially occupying the B and D positions of the tetramer and with triheteromeric assemblies comprising a major population of native AMPA receptors. Cryo-EM maps defined the structure for S2-M4 linkers between the ligand-binding and transmembrane domains, suggesting how neurotransmitter binding is coupled to ion channel gating (Zhao et al. 2019).

Herguedas et al. 2019 presented a cryo-EM structure of the heteromeric GluA1/2 receptor associated with two transmembrane AMPAR regulatory protein (TARP) gamma8 auxiliary subunits, the principal AMPAR complex at hippocampal synapses. Within the receptor, the core subunits arrange to give the GluA2 subunit dominant control of gating. This structure reveals the geometry of the Q/R site that controls calcium flux, suggests association of TARP-stabilized lipids, and demonstrates that the extracellular loop of gamma8 modulates gating by selectively interacting with the GluA2 ligand-binding domain. Collectively, this structure provides a blueprint for deciphering the signal transduction mechanisms of synaptic AMPARs (Herguedas et al. 2019).

NMDARs are comprised of four subunits derived from heterogeneous subunit families, yielding a complex diversity in NMDAR form and function (Rajani et al. 2020). The quadruply-liganded state of binding of two glutamate and two glycine molecules to the receptor drives channel gating, allowing for monovalent cation flux, Ca2+ entry and the initiation of Ca2+-dependent signalling. In addition to this ionotropic function, non-ionotropic signalling can be initiated through the exclusive binding of glycine or of glutamate to the NMDAR. This binding may trigger a transmembrane conformational change, inducing intracellular protein-protein signalling between the cytoplasmic domain and secondary messengers. Sgnalling cascades can be activated by NMDARs, and the receptor transduces signalling through three parallel streams: (i) signalling via both glycine and glutamate binding, (ii) signalling via glycine binding, and (iii) signalling via glutamate binding (Rajani et al. 2020).

Several interactors affect biogenesis, AMPAR trafficking, and channel properties, and several revealed preferred binding to specific AMPAR subunits. To reveal interactors belonging to specific AMPAR subcomplexes, van der Spek et al. 2022 performed both expression and interaction proteomics on hippocampi of wildtype and Gria1- or Gria3 knock-out mice. Whereas GluA1/2 receptors co-purified TARP-gamma8 (Cornichen homolog 2; CNIH-2; CNIL; TC# 8.A.61.1.8), synapse differentiation-induced protein 4 (SynDIG4, also known as Prrt1; TC# 8.A.58.2.14) with highest abundances, GluA2/3 receptors revealed strongest co-purification of CNIH-2, TARP-gamma2 (TC# 8.A.16.2.1), and Noelin1 (or Olfactomedin-1; TC# 9.A.14.6.12). Further analysis revealed that TARP-gamma8-SynDIG4 interact directly and co-assemble into an AMPAR subcomplex, especially at synaptic sites (van der Spek et al. 2022).

The generalized transport reaction catalyzed by GIC family channels is:

Me+ (or Me2+) (out) ⇌ Me+ (or Me2+) (in).